# TPP regulon

Organism: Bacteroides stercoris ATCC 43183
Source: RegPrecise 3
Regulator type: RNA regulatory element
Size: 11 genes in 2 operons
Method: comparative genomics reconstruction; positions are relative to the first gene's start codon

Regulated operons:
Operon omp_thi-pnuT-tnr3
  Element: TTTCAATTAAGGGGT... at -131 (score 56.8)
  omp_thi (BACSTE_00063): Predicted thiamin-specific outer membrane transporter, TonB-dependent
  pnuT (BACSTE_00064): Predicted thiamin transporter PnuT
  tnr3 (BACSTE_00065): Thiamin pyrophosphokinase (EC 2.7.6.2)
Operon thiS-thiE-thiG-thiC-thiH-thiF-thiE1-thiD
  Element: CGTAAAGACAAAGGG... at -158 (score 59.7)
  thiS (BACSTE_01376): Sulfur carrier protein ThiS
  thiE (BACSTE_01375): Thiamin-phosphate pyrophosphorylase (EC 2.5.1.3)
  thiG (BACSTE_01374): Thiazole synthase
  thiC (BACSTE_01373): Phosphomethylpyrimidine synthase
  thiH (BACSTE_01372): 2-iminoacetate synthase (EC 1.3.99.n2)
  thiF (BACSTE_01371): Sulfur carrier protein adenylyltransferase ThiF
  thiE1 (BACSTE_01370): Thiamin-phosphate pyrophosphorylase (EC 2.5.1.3)
  thiD (BACSTE_01369): Phosphomethylpyrimidine kinase (EC 2.7.4.7)

Biological process: Thiamine biosynthesis
Effector: Thiamine pyrophosphate
Regulator family: RF00059
Regulog: TPP - Bacteroidaceae
